Tentative scheme of the anthocyanin biosynthetic pathway for L
Changes at a Critical Branchpoint in the Anthocyanin Biosynthetic Pathway Underlie the Blue to Orange Flower Color Transition in Lysimachia arvensis. Mercedes Sánchez-Cabrera, et al. Front Plant Sci. 2021;12:633979. PMC7937975, F7

Tentative scheme of the anthocyanin biosynthetic pathway for L. arvensis petals. Structural genes involved in the broader flavonoid biosynthetic pathway are shown in green: Phenylalanine ammonia-lyase (PAL), Cinnamic 4-hydroxylase (C4H), 4-coumarate-CoA ligase (4CL), Chalcone synthase (CHS), Chalcone isomerase (CHI), Flavanone 3-hydroxylase (F3H), Flavonoid 3′,5′-hydroxylase (F3′5′H), Dihydroflavonol 4-reductase (DFR), Anthocyanin synthase (ANS), Anthocyanidin-3-o-glucosyltransferase (BZ1), Anthocyanin-3′-o-beta-glucosyltransferase (3GT), O-methyltransferase (OMT), Flavonol synthase (FLS), Flavonol-3-o-glucosyltransferase (Fl. 3-o-glucosyl.), Flavone synthase I (FNSI), and Flavonol 3-O-methyltransferase (Fl. 3-O-methyl.). Narrow ABP genes differentially expressed in orange and blue L. arvensis are marked with orange and blue circles, respectively. Blue and orange boxes mark the anthocyanin compounds found by UHPLC-MS in each flower color. Blue and orange dashed lines mark the non-anthocyanin compounds found by UHPLC-MS in each flower color. The gray portion indicates the location of the inactivated branch leading to cyanidin-derivatives that would exist if F3′H outcompeted DFR-2 for dihydrokaempferol. We hypothesize that DFR-2 outcompetes F3′H at this step suggested by the black “<<<” symbols.
